SBML model, repository biomodels-net/path2models: Endometrial cancer

Organism: Homo sapiens
Annotated as: KEGG hsa05213

Model of “Endometrial cancer” in “Homo sapiens (human)”
Endometrial cancer (EC) is the most common gynaecological malignancy and the fourth most common malignancy in women in the developed world after breast, colorectal and lung cancer. Two types of endometrial carcinoma are distinguished with respect to biology and clinical course. Type-I carcinoma is related to hyperestrogenism by association with endometrial hyperplasia, frequent expression of estrogen and progesterone receptors and younger age, whereas type-II carcinoma is unrelated to estrogen, associated with atrophic endometrium, frequent lack of estrogen and progesterone receptors and older age. The morphologic differences in these cancers are mirrored in their molecular genetic profile with type I showing defects in DNA-mismatch repair and mutations in PTEN, K-ras, and beta-catenin, and type II showing aneuploidy, p53 mutations, and her2/neu amplification.
Original Entry
KGML comment: “Creation date: Jun 23, 2009 09:32:36 +0900 (JST)”
KGML version was: 0.71

Compartments: Endometrial cancer (size 1)

Species
- CTNNB1: symbol qual_CTNNB1; KEGG hsa:1499; GeneID 1499; OMIM:116806; Ensembl ENSG00000168036; UniProt P35222 CTNNB1; hgnc HGNC:2514. Original Kegg Entry Description for “CTNNB1, CTNNB, DKFZp686D02253, FLJ25606, FLJ37923”: catenin (cadherin-associated protein), beta 1, 88kDa
- NRAS: symbol qual_NRAS; KEGG hsa:3265; KEGG hsa:3845; KEGG hsa:4893; GeneID 3265; GeneID 3845; GeneID 4893; OMIM:190020; OMIM:190070. Original Kegg Entry Description for “HRAS, C-BAS/HAS, C-H-RAS, C-HA-RAS1, CTLO, H-RASIDX, HAMSV, HRAS1, K-RAS, N-RAS, RASH1”: v-Ha-ras Harvey rat sarcoma viral oncogene homolog Description for “KRAS, C-K-RAS, K-RAS2A, K-RAS2B, K-RAS4A, K-RAS4B, KI-RAS, KRAS1, KRAS2, NS, NS3, RASK2”: v-Ki-ras2 Kirsten rat sarcoma viral oncogene homolog Description for “NRAS, ALPS4, N-ras, NRAS1, NS6”: neuroblastoma RAS viral (v-ras) oncogene homolog
- TP53: symbol qual_TP53; KEGG hsa:7157; GeneID 7157; OMIM:191170; Ensembl ENSG00000141510; UniProt P04637 TP53; UniProt Q53GA5; hgnc HGNC:11998. Original Kegg Entry Description for “TP53, FLJ92943, LFS1, P53, TRP53”: tumor protein p53
- APC: symbol qual_APC; KEGG hsa:10297; KEGG hsa:324; GeneID 10297; GeneID 324; OMIM:612034; OMIM:611731; Ensembl ENSG00000115266; Ensembl ENSG00000134982. Original Kegg Entry Description for “APC2, APCL”: adenomatosis polyposis coli 2 Description for “APC, BTPS2, DP2, DP2.5, DP3, GS, PPP1R46”: adenomatous polyposis coli
- AXIN: symbol qual_AXIN; KEGG hsa:8312; KEGG hsa:8313; GeneID 8312; GeneID 8313; OMIM:603816; OMIM:604025; Ensembl ENSG00000103126; Ensembl ENSG00000168646. Original Kegg Entry Description for “AXIN1, AXIN, MGC52315, PPP1R49”: axin 1 Description for “AXIN2, AXIL, DKFZp781B0869, MGC10366, MGC126582”: axin 2
- GSK3B: symbol qual_GSK3B; KEGG hsa:2932; GeneID 2932; OMIM:605004; Ensembl ENSG00000082701; UniProt P49841 GSK3B; UniProt Q6FI27; hgnc HGNC:4617; EC 2.7.11.26. Original Kegg Entry Description for “GSK3B”: glycogen synthase kinase 3 beta
- CTNNA: symbol qual_CTNNA; KEGG hsa:1495; KEGG hsa:1496; KEGG hsa:29119; GeneID 1495; GeneID 1496; GeneID 29119; OMIM:116805; OMIM:114025. Original Kegg Entry Description for “CTNNA1, CAP102, FLJ36832, FLJ52416”: catenin (cadherin-associated protein), alpha 1, 102kDa Description for “CTNNA2, CAP-R, CAPR, CT114, CTNR, DKFZp686H02198”: catenin (cadherin-associated protein), alpha 2 Description for “CTNNA3, MGC26194, MGC75041, VR22”: catenin (cadherin-associated protein), alpha 3
- Cell cycle: symbol qual_Cell_cycle; KEGG hsa04110; GO:0000278. Original Kegg Entry Cell cycle - Homo sapiens (human)
- FOXO3: symbol qual_FOXO3; KEGG hsa:2309; GeneID 2309; OMIM:602681; Ensembl ENSG00000118689; UniProt O43524 FOXO3; hgnc HGNC:3821. Original Kegg Entry Description for “FOXO3, AF6q21, DKFZp781A0677, FKHRL1, FKHRL1P2, FOXO2, FOXO3A, MGC12739, MGC31925”: forkhead box O3
- BAD: symbol qual_BAD; KEGG hsa:572; GeneID 572; OMIM:603167; Ensembl ENSG00000002330; UniProt Q92934 BAD; UniProt Q6FH21 BAD; hgnc HGNC:936. Original Kegg Entry Description for “BAD, BBC2, BCL2L8”: BCL2-associated agonist of cell death
- CASP9: symbol qual_CASP9; KEGG hsa:842; GeneID 842; OMIM:602234; Ensembl ENSG00000132906; UniProt P55211 CASP9; UniProt Q59GG2; UniProt B4E1A3 CASP9; hgnc HGNC:1511. Original Kegg Entry Description for “CASP9, APAF-3, APAF3, CASPASE-9c, ICE-LAP6, MCH6, PPP1R56”: caspase 9, apoptosis-related cysteine peptidase
- ILK: symbol qual_ILK; KEGG hsa:3611; GeneID 3611; OMIM:602366; Ensembl ENSG00000166333; UniProt Q13418 ILK; hgnc HGNC:6040; EC 2.7.11.1. Original Kegg Entry Description for “ILK, DKFZp686F1765, ILK-2, P59”: integrin-linked kinase (EC:2.7.11.1)
- ErbB signaling pathway: symbol qual_ErbB_signaling_pathway; KEGG hsa04012. Original Kegg Entry ErbB signaling pathway - Homo sapiens (human)
- ERBB2: symbol qual_ERBB2; KEGG hsa:2064; GeneID 2064; OMIM:164870; Ensembl ENSG00000141736; UniProt P04626 ERBB2; hgnc HGNC:3430; EC 2.7.10.1. Original Kegg Entry Description for “ERBB2, CD340, HER-2, HER-2/neu, HER2, MLN_19, NEU, NGL, TKR1”: v-erb-b2 erythroblastic leukemia viral oncogene homolog 2, neuro/glioblastoma derived oncogene homolog (avian)
- CDH1: symbol qual_CDH1; KEGG hsa:999; GeneID 999; OMIM:192090; Ensembl ENSG00000039068; UniProt P12830 CDH1; UniProt A8K1U7 CDH1; hgnc HGNC:1748. Original Kegg Entry Description for “CDH1, Arc-1, CD324, CDHE, ECAD, LCAM, UVO”: cadherin 1, type 1, E-cadherin (epithelial)
- TCF7: symbol qual_TCF7; KEGG hsa:51176; KEGG hsa:6932; KEGG hsa:6934; KEGG hsa:83439; GeneID 51176; GeneID 6932; GeneID 6934; GeneID 83439. Original Kegg Entry Description for “LEF1, DKFZp586H0919, FLJ46390, TCF10, TCF1ALPHA, TCF7L3”: lymphoid enhancer-binding factor 1 Description for “TCF7, FLJ36364, MGC47735, TCF-1”: transcription factor 7 (T-cell specific, HMG-box) Description for “TCF7L2, TCF-4, TCF4”: transcription factor 7-like 2 (T-cell specific, HMG-box) Description for “TCF7L1, TCF-3, TCF3”: transcription factor 7-like 1 (T-cell specific, HMG-box)
- PTEN: symbol qual_PTEN; KEGG hsa:5728; GeneID 5728; OMIM:601728; Ensembl ENSG00000171862; UniProt P60484 PTEN; UniProt F6KD01; hgnc HGNC:9588; EC 3.1.3.67. Original Kegg Entry Description for “PTEN, 10q23del, BZS, DEC, GLM2, MGC11227, MHAM, MMAC1, PTEN1, TEP1”: phosphatase and tensin homolog
- PDPK1: symbol qual_PDPK1; KEGG hsa:5170; GeneID 5170; OMIM:605213; Ensembl ENSG00000140992; UniProt O15530 PDPK1; hgnc HGNC:8816; EC 2.7.11.1. Original Kegg Entry Description for “PDPK1, MGC20087, MGC35290, PDK1, PRO0461”: 3-phosphoinositide dependent protein kinase-1 (EC:2.7.11.1)
- SOS: symbol qual_SOS; KEGG hsa:6654; KEGG hsa:6655; GeneID 6654; GeneID 6655; OMIM:182530; OMIM:601247; Ensembl ENSG00000115904; Ensembl ENSG00000100485. Original Kegg Entry Description for “SOS1, GF1, GGF1, GINGF, HGF, NS4”: son of sevenless homolog 1 (Drosophila) Description for “SOS2, FLJ25596”: son of sevenless homolog 2 (Drosophila)
- GRB2: symbol qual_GRB2; KEGG hsa:2885; GeneID 2885; OMIM:108355; Ensembl ENSG00000177885; UniProt P62993 GRB2; UniProt B0LPF3; hgnc HGNC:4566. Original Kegg Entry Description for “GRB2, ASH, EGFRBP-GRB2, Grb3-3, MST084, MSTP084, NCKAP2”: growth factor receptor-bound protein 2
- Cytokine-cytokine receptor interaction: symbol qual_Cytokinecytokine_receptor_interaction; KEGG hsa04060. Original Kegg Entry Cytokine-cytokine receptor interaction - Homo sapiens (human)
- Phosphatidylinositol-3,4,5-trisphosphate: symbol qual_Phosphatidylinositol345trisphosphate; KEGG C05981; CHEBI:16618. Original Kegg Entry 1,2-Diacyl-sn-glycero-3-phospho-(1'-myo-inositol-3',4',5'-bisphosphate) All given names: Phosphatidylinositol-3,4,5-trisphosphate 1-Phosphatidyl-1D-myo-inositol 3,4,5-trisphosphate 1,2-Diacyl-sn-glycero-3-phospho-(1'-myo-inositol-3',4',5'-bisphosphate) Formula: C11H20O22P4R2
- MLH1: symbol qual_MLH1; KEGG hsa:4292; GeneID 4292; OMIM:120436; Ensembl ENSG00000076242; UniProt P40692 MLH1; UniProt Q5GJ64; UniProt B4DQ11 MLH1; UniProt E9PCU2 MLH1. Original Kegg Entry Description for “MLH1, COCA2, FCC2, HNPCC, HNPCC2, MGC5172, hMLH1”: mutL homolog 1, colon cancer, nonpolyposis type 2 (E. coli)
- ELK1: symbol qual_ELK1; KEGG hsa:2002; GeneID 2002; OMIM:311040; Ensembl ENSG00000126767; UniProt P19419 ELK1; hgnc HGNC:3321. Original Kegg Entry Description for “ELK1”: ELK1, member of ETS oncogene family
- EGFR: symbol qual_EGFR; KEGG hsa:1956; GeneID 1956; OMIM:131550; Ensembl ENSG00000146648; UniProt P00533 EGFR; hgnc HGNC:3236; EC 2.7.10.1. Original Kegg Entry Description for “EGFR, ERBB, ERBB1, HER1, PIG61, mENA”: epidermal growth factor receptor
- CCND1: symbol qual_CCND1; KEGG hsa:595; GeneID 595; OMIM:168461; Ensembl ENSG00000110092; UniProt P24385 CCND1; UniProt Q6FI00; hgnc HGNC:1582. Original Kegg Entry Description for “CCND1, BCL1, D11S287E, PRAD1, U21B31”: cyclin D1
- Adherens junction: symbol qual_Adherens_junction; KEGG hsa04520; GO:0005912. Original Kegg Entry Adherens junction - Homo sapiens (human)
- MYC: symbol qual_MYC; KEGG hsa:4609; GeneID 4609; OMIM:190080; Ensembl ENSG00000136997; UniProt P01106 MYC; hgnc HGNC:7553. Original Kegg Entry Description for “MYC, MRTL, bHLHe39, c-Myc”: v-myc myelocytomatosis viral oncogene homolog (avian)
- MAPK signaling pathway: symbol qual_MAPK_signaling_pathway; KEGG hsa04010. Original Kegg Entry MAPK signaling pathway - Homo sapiens (human)
- AKT: symbol qual_AKT; KEGG hsa:10000; KEGG hsa:207; KEGG hsa:208; GeneID 10000; GeneID 207; GeneID 208; OMIM:611223; OMIM:164730. Original Kegg Entry Description for “AKT3, DKFZp434N0250, PKB-GAMMA, PKBG, PRKBG, RAC-PK-gamma, RAC-gamma, STK-2”: v-akt murine thymoma viral oncogene homolog 3 (protein kinase B, gamma) (EC:2.7.11.1) Description for “AKT1, AKT, MGC99656, PKB, PKB-ALPHA, PRKBA, RAC, RAC-ALPHA”: v-akt murine thymoma viral oncogene homolog 1 Description for “AKT2, PKBB, PKBBETA, PRKBB, RAC-BETA”: v-akt murine thymoma viral oncogene homolog 2
- PIK3: symbol qual_PIK3; KEGG hsa:23533; KEGG hsa:5290; KEGG hsa:5291; KEGG hsa:5293; KEGG hsa:5294; KEGG hsa:5295; KEGG hsa:5296; KEGG hsa:8503. Original Kegg Entry Description for “PIK3R5, F730038I15Rik, FLJ26116, FOAP-2, P101-PI3K, p101”: phosphoinositide-3-kinase, regulatory subunit 5 Description for “PIK3CA, MGC142161, MGC142163, PI3K, p110-alpha”: phosphoinositide-3-kinase, catalytic, alpha polypeptide Description for “PIK3CB, DKFZp779K1237, MGC133043, P110BETA, PI3K, PI3KBETA, PIK3C1”: phosphoinositide-3-kinase, catalytic, beta polypeptide (EC:2.7.1.153) Description for “PIK3CD, P110DELTA, PI3K, p110D”: phosphoinositide-3-kinase, catalytic, delta polypeptide (EC:2.7.1.153) Description for “PIK3CG, PI3CG, PI3K, PI3Kgamma, PIK3”: p
- EGF: symbol qual_EGF; KEGG hsa:1950; GeneID 1950; OMIM:131530; Ensembl ENSG00000138798; UniProt P01133 EGF; UniProt E7EVD2 EGF; hgnc HGNC:3229. Original Kegg Entry Description for “EGF, HOMG4, URG”: epidermal growth factor
- Wnt signaling pathway: symbol qual_Wnt_signaling_pathway; KEGG hsa04310; GO:0016055. Original Kegg Entry Wnt signaling pathway - Homo sapiens (human)
- p53 signaling pathway: symbol qual_p53_signaling_pathway; KEGG hsa04115. Original Kegg Entry p53 signaling pathway - Homo sapiens (human)
- MAPK: symbol qual_MAPK; KEGG hsa:5594; KEGG hsa:5595; GeneID 5594; GeneID 5595; OMIM:176948; OMIM:601795; Ensembl ENSG00000100030; Ensembl ENSG00000102882. Original Kegg Entry Description for “MAPK1, ERK, ERK2, ERT1, MAPK2, P42MAPK, PRKM1, PRKM2, p38, p40, p41, p41mapk”: mitogen-activated protein kinase 1 Description for “MAPK3, ERK-1, ERK1, ERT2, HS44KDAP, HUMKER1A, MGC20180, P44ERK1, P44MAPK, PRKM3, p44-ERK1, p44-MAPK”: mitogen-activated protein kinase 3
- MAP2K: symbol qual_MAP2K; KEGG hsa:5604; KEGG hsa:5605; GeneID 5604; GeneID 5605; OMIM:176872; OMIM:601263; Ensembl ENSG00000169032; Ensembl ENSG00000126934. Original Kegg Entry Description for “MAP2K1, MAPKK1, MEK1, MKK1, PRKMK1”: mitogen-activated protein kinase kinase 1 (EC:2.7.12.2) Description for “MAP2K2, FLJ26075, MAPKK2, MEK2, MKK2, PRKMK2”: mitogen-activated protein kinase kinase 2 (EC:2.7.12.2)
- BRAF: symbol qual_BRAF; KEGG hsa:369; KEGG hsa:5894; KEGG hsa:673; GeneID 369; GeneID 5894; GeneID 673; OMIM:311010; OMIM:164760. Original Kegg Entry Description for “ARAF, A-RAF, ARAF1, PKS2, RAFA1”: v-raf murine sarcoma 3611 viral oncogene homolog (EC:2.7.11.1) Description for “RAF1, CRAF, NS5, Raf-1, c-Raf”: v-raf-1 murine leukemia viral oncogene homolog 1 Description for “BRAF, B-RAF1, BRAF1, FLJ95109, MGC126806, MGC138284, NS7, RAFB1”: v-raf murine sarcoma viral oncogene homolog B1 (EC:2.7.11.1)
- KRAS: symbol qual_KRAS; KEGG hsa:3845; GeneID 3845; OMIM:190070; Ensembl ENSG00000133703; UniProt P01116 KRAS; hgnc HGNC:6407. Original Kegg Entry Description for “KRAS, C-K-RAS, K-RAS2A, K-RAS2B, K-RAS4A, K-RAS4B, KI-RAS, KRAS1, KRAS2, NS, NS3, RASK2”: v-Ki-ras2 Kirsten rat sarcoma viral oncogene homolog
- undefined: symbol qual_undefined; KEGG hsa:10297; KEGG hsa:324; KEGG hsa:8312; KEGG hsa:8313; KEGG hsa:2932. Original Kegg Entry This species is a group, consisting of 3 components: APC AXIN GSK3B

Logical rules
- PDPK1: 
   inputs: PIK3 (regulates)
- ILK: 
   inputs: PIK3 (regulates)
- EGFR: 
   inputs: EGF (activates)
- PIK3: 
   inputs: EGFR (activates)
- GRB2: 
   inputs: EGFR (activates)
- SOS: 
   inputs: GRB2 (activates)
- NRAS: 
   inputs: SOS (activates)
- BRAF: 
   inputs: NRAS (activates)
- BRAF: 
   inputs: KRAS (activates)
- TCF7: 
   inputs: CTNNB1 (activates)
- MYC: 
   inputs: TCF7 (activates)
- CCND1: 
   inputs: TCF7 (activates)
- AKT: 
   inputs: PDPK1 (activates)
- AKT: 
   inputs: ILK (activates)
- CASP9: 
   inputs: AKT (inhibits)
- BAD: 
   inputs: AKT (inhibits)
- FOXO3: 
   inputs: AKT (inhibits)
- MAP2K: 
   inputs: BRAF (activates)
- MAPK: 
   inputs: MAP2K (activates)
- ELK1: 
   inputs: MAPK (activates)
- Phosphatidylinositol-3,4,5-trisphosphate: 
   inputs: PTEN (regulates)
- CTNNB1: 
   inputs: undefined (regulates)